Tetanus immunoglobulin
KEGG drug group DG00670

Members
D06089  Tetanus immune globulin (USP)
D08782  Polyethylene glycol treated human anti-tetanus immunoglobulin  <JP>
D08791  Freeze-dried human anti-tetanus immunoglobulin  <JP>
D08801  Human anti-tetanus immunoglobulin  <JP>

Comment
ATC code: J06BB02
